Organism: Saccharomyces cerevisiae S288C
EC: 2.7.1.11
Location: Cytoplasm
General function: Involved in 6-phosphofructokinase activity
Specific function: ATP + D-fructose 6-phosphate = ADP + D- fructose 1,6-bisphosphate

## Pathways
Glycolysis I (PW002386); Fructose and mannose metabolism (ec00051); Galactose metabolism (ec00052); Glycolysis / Gluconeogenesis (ec00010); Methane metabolism (ec00680); Pentose phosphate pathway (ec00030)

## Reactions
Fructose 6-phosphate + Adenosine triphosphate => Fructose 1,6-bisphosphate + ADP

## Metabolites
Fructose 6-phosphate; Fructose 1,6-bisphosphate; Adenosine triphosphate; D-fructose 1,6-bisphosphate; hydron; ADP

## Gene Ontology
Component: intracellular part; cytoplasm; macromolecular complex; protein complex; cell part; 6-phosphofructokinase complex
Function: transferase activity, transferring phosphorus-containing groups; phosphotransferase activity, alcohol group as acceptor; phosphofructokinase activity; catalytic activity; transferase activity; 6-phosphofructokinase activity
Process: small molecule metabolic process; alcohol metabolic process; monosaccharide metabolic process; hexose metabolic process; glucose metabolic process; glucose catabolic process; glycolysis; metabolic process

## References
PMID 2528496, PMID 9090057, PMID 9169869, PMID 8701610, PMID 8223596, PMID 14562106, PMID 15665377, PMID 17330950, PMID 17563356, PMID 18407956

Protein: 6-phosphofructokinase subunit alpha (PFK1, YGR240C, UniProt P16861); also called 6PF-1-K subunit alpha, Phosphofructokinase 1, Phosphohexokinase